# Histamine H1 receptor (HRH1, UniProt P35367)

Organism: Homo sapiens

## Function
In peripheral tissues, the H1 subclass of histamine receptors mediates the contraction of smooth muscles, increase in capillary permeability due to contraction of terminal venules, and catecholamine release from adrenal medulla, as well as mediating neurotransmission in the central nervous system

## Reactions it takes part in
[Histamine H1 receptor:Gαq:Guanosine diphosphate:Gβγ] => [Histamine:Histamine H1 receptor:Gβγ] + [Guanosine triphosphate:Gαq]
[Histamine H1 receptor:Gαq:Guanosine diphosphate:Gβγ] => [Guanosine triphosphate:Gαq] + [Histamine:Histamine H1 receptor] + Gβγ

## Regulation
Histamine activates (+) [Histamine H1 receptor:Gαq:Guanosine diphosphate:Gβγ]
Chlorpheniramine inhibits (-) [Histamine:Histamine H1 receptor]
Pheniramine inhibits (-) [Histamine:Histamine H1 receptor]
Dexchlorpheniramine inhibits (-) [Histamine:Histamine H1 receptor]
Brompheniramine inhibits (-) [Histamine:Histamine H1 receptor]
Dexbrompheniramine inhibits (-) [Histamine:Histamine H1 receptor]
Triprolidine inhibits (-) [Histamine:Histamine H1 receptor]
Dimethindene inhibits (-) [Histamine:Histamine H1 receptor]
Mepyramine inhibits (-) [Histamine:Histamine H1 receptor]
Chloropyramine inhibits (-) [Histamine:Histamine H1 receptor]
Antazoline inhibits (-) [Histamine:Histamine H1 receptor]
Talastine inhibits (-) [Histamine:Histamine H1 receptor]
Tripelennamine inhibits (-) [Histamine:Histamine H1 receptor]
Histapyrrodine inhibits (-) [Histamine:Histamine H1 receptor]
Methapyrilene inhibits (-) [Histamine:Histamine H1 receptor]
Thonzylamine inhibits (-) [Histamine:Histamine H1 receptor]
Diphenhydramine inhibits (-) [Histamine:Histamine H1 receptor]
Carbinoxamine inhibits (-) [Histamine:Histamine H1 receptor]
Doxylamine inhibits (-) [Histamine:Histamine H1 receptor]
Orphenadrine inhibits (-) [Histamine:Histamine H1 receptor]
Bromodiphenhydramine inhibits (-) [Histamine:Histamine H1 receptor]
Clemastine inhibits (-) [Histamine:Histamine H1 receptor]
Chlorphenoxamine inhibits (-) [Histamine:Histamine H1 receptor]
Diphenylpyraline inhibits (-) [Histamine:Histamine H1 receptor]
Phenyltoloxamine inhibits (-) [Histamine:Histamine H1 receptor]
Cyclizine inhibits (-) [Histamine:Histamine H1 receptor]
Chlorcyclizine inhibits (-) [Histamine:Histamine H1 receptor]
Hydroxyzine inhibits (-) [Histamine:Histamine H1 receptor]
Meclizine inhibits (-) [Histamine:Histamine H1 receptor]
Buclizine inhibits (-) [Histamine:Histamine H1 receptor]
Oxatomide inhibits (-) [Histamine:Histamine H1 receptor]
Cetirizine inhibits (-) [Histamine:Histamine H1 receptor]
Cinnarizine inhibits (-) [Histamine:Histamine H1 receptor]
Levocetirizine inhibits (-) [Histamine:Histamine H1 receptor]
Promethazine inhibits (-) [Histamine:Histamine H1 receptor]
Alimemazine inhibits (-) [Histamine:Histamine H1 receptor]
Cyproheptadine inhibits (-) [Histamine:Histamine H1 receptor]
Phenbenzamine inhibits (-) [Histamine:Histamine H1 receptor]
Fenethazine inhibits (-) [Histamine:Histamine H1 receptor]
Hydroxyethylpromethazine inhibits (-) [Histamine:Histamine H1 receptor]
Isothipendyl inhibits (-) [Histamine:Histamine H1 receptor]
Mequitazine inhibits (-) [Histamine:Histamine H1 receptor]
Methdilazine inhibits (-) [Histamine:Histamine H1 receptor]
Oxomemazine inhibits (-) [Histamine:Histamine H1 receptor]
Azatadine inhibits (-) [Histamine:Histamine H1 receptor]
Ketotifen inhibits (-) [Histamine:Histamine H1 receptor]
Doxepin inhibits (-) [Histamine:Histamine H1 receptor]
Acrivastine inhibits (-) [Histamine:Histamine H1 receptor]
Astemizole inhibits (-) [Histamine:Histamine H1 receptor]
Bepotastine inhibits (-) [Histamine:Histamine H1 receptor]
Bilastine inhibits (-) [Histamine:Histamine H1 receptor]
Loratadine inhibits (-) [Histamine:Histamine H1 receptor]
Desloratadine inhibits (-) [Histamine:Histamine H1 receptor]
Ebastine inhibits (-) [Histamine:Histamine H1 receptor]
Terfenadine inhibits (-) [Histamine:Histamine H1 receptor]
Fexofenadine inhibits (-) [Histamine:Histamine H1 receptor]
Levocabastine inhibits (-) [Histamine:Histamine H1 receptor]
Mizolastine inhibits (-) [Histamine:Histamine H1 receptor]
Rupatadine inhibits (-) [Histamine:Histamine H1 receptor]
Olopatadine inhibits (-) [Histamine:Histamine H1 receptor]
Azelastine inhibits (-) [Histamine:Histamine H1 receptor]
Thiazinamium inhibits (-) [Histamine:Histamine H1 receptor]
Quifenadine inhibits (-) [Histamine:Histamine H1 receptor]
Betahistine inhibits (-) [Histamine:Histamine H1 receptor]
Emedastine inhibits (-) [Histamine:Histamine H1 receptor]
Flunarizine inhibits (-) [Histamine:Histamine H1 receptor]
Mebhydrolin inhibits (-) [Histamine:Histamine H1 receptor]
Phenindamine inhibits (-) [Histamine:Histamine H1 receptor]
Epinastine inhibits (-) [Histamine:Histamine H1 receptor]
Tolpropamine inhibits (-) [Histamine:Histamine H1 receptor]
Embramine inhibits (-) [Histamine:Histamine H1 receptor]
Latrepirdine inhibits (-) [Histamine:Histamine H1 receptor]
Thenyldiamine inhibits (-) [Histamine:Histamine H1 receptor]
Propiomazine inhibits (-) [Histamine:Histamine H1 receptor]
Clocinizine inhibits (-) [Histamine:Histamine H1 receptor]
Homochlorcyclizine inhibits (-) [Histamine:Histamine H1 receptor]
Temelastine inhibits (-) [Histamine:Histamine H1 receptor]
Alcaftadine inhibits (-) [Histamine:Histamine H1 receptor]
Bamipine inhibits (-) [Histamine:Histamine H1 receptor]
Deptropine inhibits (-) [Histamine:Histamine H1 receptor]
Quetiapine inhibits (-) [Histamine:Histamine H1 receptor]
Mirtazapine inhibits (-) [Histamine:Histamine H1 receptor]
Pimethixene inhibits (-) [Histamine:Histamine H1 receptor]
Pyrrobutamine inhibits (-) [Histamine:Histamine H1 receptor]
Thenalidine inhibits (-) [Histamine:Histamine H1 receptor]
Tritoqualine inhibits (-) [Histamine:Histamine H1 receptor]